Curated chemical-gene interactions, Comparative Toxicogenomics Database
Organism: Menidia beryllina

The compound affects the expression of mRNA:
- BAIAP2L2, GPER1, MAPK14, THRA (PMID 26975043)

Effects on cell and tissue processes:
- the compound results in decreased oviposition (PMID 26975043)

Compound: bifenthrin (MeSH C099952)
